ent-kaurene biosynthesis I

Organisms with evidence: Arabidopsis thaliana col, Cucurbita maxima, Fusarium fujikuroi, Oryza sativa
Source: MetaCyc

Identifier: PWY-5032
Pathway class: Gibberellin and Gibberellin Precursor Biosynthesis
Part of: superpathway of gibberellin GA12 biosynthesis; kauralexin biosynthesis
Linked pathways: ent-kaurene -> gibberellin A12 biosynthesis
Expected taxonomic range: Viridiplantae; Fungi
References: PMID 10644675, 9268298, 10803977

Summary:
General Background

The biosynthesis of ent-kaurene represents the first committed step in the biosynthesis of gibberellins in the terpenoid biosynthesis. As diterpenoids, gibberellins are synthesized from the geranylgeranyl diphosphate (GGPP), which is also an essential precursor in the biosynthesis of several isoprenoids necessary for plant growth and development such as carotenoids, prenyl quinines, chlorophylls and formation of geranygeranylated proteins. GGPP synthase catalyzes the condensation of IPP (originating, in plants, from the plastidic methylerythritol phosphate pathway I) with an allylic prenyl diphosphate FPP to give GGPP. Cyclization of the linear GGPP to the tetracyclic ent-kaurene occurs in two steps; first GGPP is converted to the bicyclic compound ent-copalyl diphosphate by an enzyme called copalyl diphosphate synthase (CPS) which is then converted to ent-kaurene by an ent-kaurene synthase (KS). In Arabidopsis, these enzymes have been shown to be localized in plastids. In the fungi Fusarium fujikuroi and Phaeosphaeria spp. CPS and KS activities reside in the same protein, albeit in separate catalytic sites [PMID 9268298, 10644675, 10803977]. In plants, however, both activities are carried by two separate enzymes. In Arabidopsis CPS transcripts are present in much lower quantities than those of KS transcripts, indicating that CPS may act as a bottle-neck regulator functioning as a branch point in terpenoid biosynthesis, and committing to the synthesis of ent-kaurenoids and GAs [Sponsel04].

Reactions in order:
1. geranylgeranyl diphosphate => (-)-ent-copalyl diphosphate (EC 5.5.1.13; 5.5.1.13-RXN)
   enzyme: ent-copalyl diphosphate synthase [Oryza sativa], encoded by CPS1 (Os02g0278700), Cyc2 (Os02g0571100)
   enzyme: ent-kaurene synthase [Physcomitrella patens], encoded by CPS/KS (Pp1s130_5V6.1)
   enzyme: ent-copalyl diphosphate synthase [Zea mays], encoded by AN2 (ZEAMMB73_Zm00001d029648)
   enzyme: ent-copalyl diphosphate synthase [Arabidopsis thaliana], encoded by CPS (At4g02780); located in chloroplast
2. (-)-ent-copalyl diphosphate => diphosphate + ent-kaurene (EC 4.2.3.19; 4.2.3.19-RXN)
   enzyme: ent-kaurene synthase [Zea mays], encoded by TPS1 (GRMZM2G049538)
   enzyme: ent-kaurene synthase, gene not recorded (protein ent-kaurene synthase B)
   enzyme: ent-kaurene synthase [Arabidopsis thaliana], encoded by KS1 (At1g79460); located in chloroplast
   enzyme: ent-kaurene synthase [Cucurbita maxima], encoded by KSB

Genes (8): CPS1, CPS/KS, AN2, Cyc2, CPS, TPS1, KS1, KSB
